Reaction: acetyl-CoA (MNXM1104266) + GT3 (homo sapiens) (MNXM7406) = 9-O-Acetylated GT3 (homo sapiens) (MNXM6988) + CoA (MNXM727276)
Not balanced or not checked.

The same reaction in each source database:
- BiGG: Coenzyme A + 9-O-Acetylated GT3 (homo sapiens) = Acetyl-CoA + GT3 (homo sapiens)

Names: Ganglioside O-acetylation

Source identifiers: BiGG GAO2, BiGG GAO2g
MetaNetX MNXR100038
